MNXR171464: reaction in the MetaNetX namespace

Reaction: N(6),N(6)-dimethyl-L-lysyl(27)-[histone H3] + 2-oxoglutarate + O2 = N(6)-methyl-L-lysyl(27)-[histone H3] + formaldehyde + CO2 + succinate
Not balanced or not checked.

The same reaction in each source database:
- Rhea 60232: N(6),N(6)-dimethyl-L-lysyl(27)-[histone H3] + 2-oxoglutarate + O2 = N(6)-methyl-L-lysyl(27)-[histone H3] + formaldehyde + succinate + CO2
